A KEGG ortholog group

## Functional classification
- KEGG Orthology (KO) > Not Included in Pathway or Brite > Poorly characterized > Function unknown

This ortholog is uncharacterized protein.
KEGG ortholog K09985

## Cross-references
- COG: COG3814
